Pathway figure: Metabolic regulation by FOXO1 in skeletal muscle
Paper: Targeting Forkhead Box O1 from the Concept to Metabolic Diseases: Lessons from Mouse Models. Zhiyong Cheng, et al. Antioxid Redox Signal. 2011 Feb 15;14(4):649-661. PMC3025764, F4
Possible Homo sapiens genes, matched automatically to the figure's text: PDK4, TSC2, TSC1, LPL, CD36, MTOR, RXRA

Caption: Metabolic regulation by FOXO1 in skeletal muscle. Under feeding state FOXO1 is inactivated, and insulin drives protein synthesis through Akt-TSC1/2-mTOR pathway. In fasting states, FOXO1 induces PDK4 that inhibits PDH and blunts glycolysis (pyruvate → tricarboxylic acid cycle). On the other hand, FOXO1 induces LPL and CD36: the former promoting the hydrolysis of lipoprotein into FFA, and the latter promoting the FFA uptake by muscle cells. Moreover, FOXO1 disrupts the RXRα/LXR(complex and the downstream SREBP-1c-mediated lipogenesis in muscle cells. Thus, FOXO1 plays a key role in the carbohydrate/lipid metabolic switch in skeletal muscle during fasting/feed cycle. Under insulin resistance conditions, FOXO1 is hyperactivated and induces autophagy-related proteins degradation through Atp1 and MuRF1, which causes atrophy (muscle loss) and disturbs metabolic homeostasis. Atg1, atrogin 1 (F-box protein 32); FFA, free fatty acid; LPL, lipoprotein lipase; LXRα, liver X receptor α; mTOR, mammalian target of rapamycin; MuRF1, muscle-specific RING finger protein 1; PDH, pyruvate dehydrogenase; PDK4, pyruvate dehydrogenase kinase 4; RXRα, retinoid X receptor α; TSC1/2, tuberous sclerosis complex 1 and 2.
